EH regulates PGN-induced inflammatory response in DCs
Ephedrine hydrochloride protects mice from staphylococcus aureus-induced peritonitis. Weigang He, et al. Am J Transl Res. 2018;10(3):670-683. PMC5883109, F9

EH regulates PGN-induced inflammatory response in DCs. EH inhibits PGN-induced activation of p38 MAPK and promotes PI3K/Akt/GSK-3β signaling pathway in DCs, regulating the downstream cytokine expression.

Automatic matches of the figure's words to Homo sapiens gene names (unchecked): TLR2, TIRAP, IRAK4, IRAK2, TRAF6, GSK3B, MYD88
Automatic matches of the figure's words to Mus musculus gene names (unchecked): Tlr2, Tirap, Eh, Irak4, oh, Irak2, Traf6, Gsk3b, Myd88
